The c4h, tat, hppr and hppd Genes Prompted Engineering of Rosmarinic Acid Biosynthetic Pathway in Salvia miltiorrhiza Hairy Root Cultures
The c4h, tat, hppr and hppd Genes Prompted Engineering of Rosmarinic Acid Biosynthetic Pathway in Salvia miltiorrhiza Hairy Root Cultures. Ying Xiao, et al. PLoS One. 2011;6(12):e29713. PMC3248448, Figure 1

PAL; phenylalanine ammonia-lyase, C4H; cinnamic acid 4-hydroxylase, 4CL; hydroxycinnamate coenzyme A ligase, TAT; tyrosine aminotransferase, HPPR; 4-hydroxyphenylpyruvate reductase, RAS; RA synthase, HPPD; 4-hydroxyphenylpyruvate dioxygenase. The dotted line represents a putative biosynthesis process which has not yet been identified.

Candidate Homo sapiens genes, from OCR of the figure and alias matching: HRAS, KRAS, NRAS
